MNXR204556: reaction in the MetaNetX namespace

Reaction: 6 D-glucose = Dextrin + 5 H2O
Not balanced or not checked.
Compounds:
- D-glucose (MNXM1364061; chebi:4167), C6H12O6, charge 0, SMILES OC[C@H]1OC(O)[C@H](O)[C@@H](O)[C@@H]1O
- Dextrin (MNXM1560586; vmhM:dextrin), C18H32O16, charge 0, SMILES OC[C@H]1OC(O[C@H]2[C@H](O)[C@@H](O)C(O[C@H]3[C@H](O)[C@@H](O)[C@@H](O)O[C@@H]3CO)O[C@@H]2CO)[C@H](O)[C@@H](O)[C@@H]1O
- H2O (WATER; mnx:WATER), H2O, charge 0, SMILES [H]O[H]

The same reaction in each source database:
- VMH DEXTRINASE: 5 Water + Dextrin => 6 D-glucose
